Protein-p48 (cpd27971) in ModelSEED biochemistry

Synonyms: a protein p48

MetaCyc Protein-p48

Formed in:
- Norovirus-ORF1 <=> 3C-like-protease + NTPase + Protein-p22 + Protein-p48 + RNA-directed-RNA-polymerase (rxn18130, EC 3.4.22.66)
- H2O + Norovirus-ORF1 <=> 3C-like-protease + NTPase + Protein-p22 + Protein-p48 + RNA-directed-RNA-polymerase (rxn46562, EC 3.4.22.66)